Organism: Pseudomonas aeruginosa (strain UCBPP-PA14)

Member: 3-hydroxydecanoyl-[acyl-carrier-protein] dehydratase, gene fabA (PA14_43680), UniProt Q02K95, EC 4.2.1.59, 5.3.3.14
  a (3R)-hydroxyacyl-[ACP] = a (2E)-enoyl-[ACP] + H2O [RHEA:13097]
  (3R)-hydroxydecanoyl-[ACP] = (2E)-decenoyl-[ACP] + H2O [RHEA:41860]
  (2E)-decenoyl-[ACP] = (3Z)-decenoyl-[ACP] [RHEA:23568]
  Location: Cytoplasm
  Evidence for the pathway: by sequence model
Member: 3-oxoacyl-[acyl-carrier-protein] synthase 1, gene fabB (PA14_43690), UniProt Q02K94, EC 2.3.1.41
  a fatty acyl-[ACP] + malonyl-[ACP] + H(+) => a 3-oxoacyl-[ACP] + holo-[ACP] + CO2 [RHEA:22836]
  (3Z)-decenoyl-[ACP] + malonyl-[ACP] + H(+) => 3-oxo-(5Z)-dodecenoyl-[ACP] + holo-[ACP] + CO2 [RHEA:54940]
  Location: Cytoplasm
  Function: Involved in the type II fatty acid elongation cycle. Catalyzes the elongation of a wide range of acyl-ACP by the addition of two carbons from malonyl-ACP to an acyl acceptor. Can also use unsaturated fatty acids. Catalyzes a key reaction in unsaturated fatty acid (UFA) synthesis, the elongation of the cis-3-decenoyl-ACP produced by FabA.
  Evidence for the pathway: by similarity
Member: Beta-ketoacyl-[acyl-carrier-protein] synthase III, gene fabH (PA14_20950), UniProt Q02QG7, EC 2.3.1.180
  malonyl-[ACP] + acetyl-CoA + H(+) = 3-oxobutanoyl-[ACP] + CO2 + CoA [RHEA:12080]
  Location: Cytoplasm
  Evidence for the pathway: by sequence model
Member: Enoyl-[acyl-carrier-protein] reductase [NADH], gene fabV (PA14_25900), UniProt Q02PB3, EC 1.3.1.9
  a 2,3-saturated acyl-[ACP] + NAD(+) = a (2E)-enoyl-[ACP] + NADH + H(+) [RHEA:10240]
  Evidence for the pathway: by sequence model

Pathway: fatty acid biosynthesis (lipid metabolism) in Pseudomonas aeruginosa (strain UCBPP-PA14).
